8-phenyltheophylline
Homo sapiens, Comparative Toxicogenomics Database, MeSH C028322

8-phenyltheophylline results in decreased activity of protein:
- CYP1A2 (PMID 11465391)

Interactions in context:
- 8-phenyltheophylline inhibits the reaction [CYP1A2 protein results in decreased ethylation of Phenacetin] (PMID 11465391)

Effects on cell and tissue processes:
- 8-phenyltheophylline results in increased apoptotic process, in Neutrophils (PMID 10770286)
